Viral Vaccines
Gallus gallus, Comparative Toxicogenomics Database, MeSH D014765

Viral Vaccines affects the expression of mRNA:
- IFNG (PMID 17888472)

Interactions in context:
- Chromium affects the reaction [Viral Vaccines affects the expression of IFNG mRNA] (PMID 17888472)
- chromium tripicolinate affects the reaction [Viral Vaccines affects the expression of IFNG mRNA] (PMID 17888472)
